YIPF6 (Homo sapiens): relations recorded in Comparative Toxicogenomics Database
This database curates links between chemicals and genes. Its gene-to-gene pairs are inferred by rule, often only because both genes are linked to the same chemical, so the cited papers may not show a direct effect.

YIPF6 has its expression controlled by INS [PMID 28628672]; NOG [PMID 27188386].
YIPF6 is affected by 3-isobutyl-1-methyl-7H-xanthine [PMID 28628672]; Copper [PMID 20971185]; Lactic Acid [PMID 30851411]; benzo[a]pyrene [PMID 27901495]; bisphenol A [PMID 28628672]; cadmium atom [PMID 23369406]; cyclosporin A [PMID 25562108]; dexamethasone [PMID 28628672]; dicrotophos [PMID 28302478]; dorsomorphin [PMID 27188386]; doxorubicin [PMID 29803840]; hydrogen peroxide [PMID 20044591]; indometacin [PMID 28628672]; ivermectin [PMID 32959892]; lead(0) [PMID 19921347]; testosterone [PMID 33359661]; theophylline [PMID 18951874]; valproic acid [PMID 23179753, 25979313, 26272509, 27188386, 29154799].